Caption: A feedback loop involves the BMP4 signaling pathway and the miRNAs of the 23a cluster. In ESCs, through the activation of Smads, BMP4 regulates many genes, thus affecting several functions, such as self-renewal, differentiation and apoptosis. BMP4 signaling also induces the transcription of the miRNAs of the 23a cluster, which in turn targets Smad5, thus downregulating the response of the cells to BMP4. As a consequence, these miRNAs protect differentiating ESCs from BMP4–dependent apoptosis. This effect could be dependent on the direct targeting by miRNAs of pro-apoptotic factors under the control of BMP4
Paper: miR-23a, miR-24 and miR-27a protect differentiating ESCs from BMP4-induced apoptosis. A Musto, et al. Cell Death Differ. 2015 Jun;22(6):1047-1057. PMC4423186, F7
Pathway figure: A feedback loop involves the BMP4 signaling pathway and the miRNAs of the 23a cluster
